UDP-alpha-D-glucuronate biosynthesis in Rattus norvegicus (Rat)

Class: Nucleotide-sugar biosynthesis

Sub-pathway: UDP-alpha-D-glucuronate from UDP-alpha-D-glucose
Step 1 of 1: UDP-glucose 6-dehydrogenase, gene Ugdh, UniProt O70199, EC 1.1.1.22
  UDP-alpha-D-glucose + 2 NAD(+) + H2O = UDP-alpha-D-glucuronate + 2 NADH + 3 H(+) [RHEA:23596]
  Regulation: UDP-alpha-D-xylose (UDX) acts as a feedback inhibitor. It binds at the same site as the substrate, but functions as allosteric inhibitor by triggering a conformation change that disrupts the active hexameric ring structure and gives rise to an inactive, horseshoe-shaped hexamer.
  Function: Catalyzes the formation of UDP-alpha-D-glucuronate, a constituent of complex glycosaminoglycans (By similarity). Required for the biosynthesis of chondroitin sulfate and heparan sulfate. Required for embryonic development via its role in the biosynthesis of glycosaminoglycans (By similarity). Required for proper brain and neuronal development (By similarity).
  Evidence for the pathway: by similarity
